hsa-miR-4759
Homo sapiens, miRTarBase

Content: experimentally tested microRNA to target interactions; genes are those of the organism named

Weak evidence from HITS-CLIP, PMID 23313552 (4):
AMFR, ATP9A, CREM, HMGN1

Weak evidence from HITS-CLIP, PMID 23824327 (6):
- AZI2 (5-azacytidine induced 2)
- PPP2R3A (protein phosphatase 2 regulatory subunit B''alpha)
- SIGLEC9 (sialic acid binding Ig like lectin 9)
- SPOP (speckle type BTB/POZ protein)
- SYNGR1 (synaptogyrin 1)
- XRCC2 (X-ray repair cross complementing 2)

Weak evidence from PAR-CLIP, PMID 20371350 (4):
MTRNR2L1 MTRNR2L11 ZNF449 ZNF460

Weak evidence from PAR-CLIP, PMID 21572407 (3):
C2orf69 TCF7L2 RAB5B

Weak evidence from PAR-CLIP, PMID 22012620 (2):
PSD3, TRIM71

Weak evidence from PAR-CLIP, PMID 22100165 (1):
- ZNF514 (zinc finger protein 514)

Weak evidence from PAR-CLIP, PMID 22291592 (1):
CSNK1G2

Weak evidence from PAR-CLIP, PMID 23446348 (3):
VSIG2, SNRPB, KCNK1

Weak evidence from PAR-CLIP, PMID 23592263 (6):
ZNF740, ABCD2, DR1, C9orf78, RPL22, UBE2G1

Weak evidence from PAR-CLIP, PMID 24398324 (1):
CDC50B

Weak evidence from PAR-CLIP, PMID 26701625 (1):
NUCKS1
